DNA repair/ recombination (part 2 of 2)

Organism: Bacillus subtilis 168
Source: SubtiWiki functional category

Genes and their functions (part 2 of 2):
- ruvA (BSU_27740): DNA repair/ recombination
   product: Holliday junction DNA helicase
   reaction: inhibits resolution of Holliday junctions by recU-ruvB [PMID 24770420]; ATP + H2O => ADP + H+ + phosphate (according to UniProt)
   effectors: disA [PMID 34768753]; Interactions; part of the ruvA-ruvB-recU resolvasome [PMID 24770420]
- ruvB (BSU_27730): DNA repair/ recombination
   product: Holliday junction DNA helicase
   reaction: ruvB-ATP stimulates recU-mediated Holliday junction resolution [PMID 24770420]; ATP + H2O => ADP + H+ + phosphate (according to UniProt)
   effectors: disA [PMID 34768753]; Interactions; part of the ruvA-ruvB-recU resolvasome [PMID 24770420]
   localization: cytoplasm (according to Swiss-Prot)
- mutM (BSU_29080): DNA repair
   product: formamidopyrimidine-DNA glycosidase
   EC: 3.2.2.23
   reaction: binds to abasic and RNA base DNA lesions [PMID 37250769]; Hydrolysis of DNA containing ring-opened 7-methylguanine residues, releasing 2,6-diamino-4-hydroxy-5-(N-methyl)formamidopyrimidine (according to UniProt); The C-O-P bond 3' to the apurinic or apyrimidinic site in DNA is broken by a beta-elimination reaction, leaving a 3'-terminal unsaturated sugar and a product with a terminal 5'-phosphate (according to UniProt)
   localization: cytoplasm (according to Swiss-Prot)
- mutY (BSU_08630): DNA repair
   product: A/G-specific adenine glycosylase
   EC: 3.2.2.-
   reaction: releases adenines from 8-oxo-G:A mismatches; binds to 8-oxoG DNA lesions [PMID 37250769]; Hydrolyzes free adenine bases from 7,8-dihydro-8-oxoguanine:adenine mismatched double-stranded DNA, leaving an apurinic site (according to UniProt)
   cofactors: Fe-S cluster [PMID 29292548]
- rppH (BSU_30630): DNA repair, RNA degradation
   product: 8-oxo-dGTPase (antimutator), RNA pyrophosphohydrolase
   reaction: removal of pyrophosphate from the 5' end of mRNAs to make RNA accessible for degradation by RNases [PMID 21925382]; RppH requires at least two unpaired nucleotides at the 5' end of its RNA substrates and prefers three or more. The second of these 5'-terminal nucleotides must be G, whereas a less strict preference for a purine is evident at the third position, and A is slightly favored over G at the first position [PMID 23610425, 23610407]; decapping of NAD-capped RNAs [PMID 30110644]; 8-oxo-dGTP + H2O => 8-oxo-dGMP + diphosphate + H+ (according to UniProt)
- adaA (BSU_01810): adaptive response to alkylative DNA damage
   product: trigger enzyme
   reaction: methylphosphotriester deoxyribonucleoside in DNA + L-cysteinyl-[protein] => deoxyribonucleotide in DNA + H+ + S-methyl-L-cysteinyl-[protein] (according to UniProt)
- adaB (BSU_01820): adaptive response to alkylative DNA damage
   product: O6-methylguanine-DNA methyltransferase
   EC: 2.1.1.63
   reaction: 6-O-methyl-2'-deoxyguanosine in DNA + L-cysteinyl-[protein] => 2'-deoxyguanosine in DNA + S-methyl-L-cysteinyl-[protein] (according to UniProt); 4-O-methyl-thymidine in DNA + L-cysteinyl-[protein] => thymidine in DNA + S-methyl-L-cysteinyl-[protein] (according to UniProt)
- addA (BSU_10630): DNA repair/ recombination
   product: ATP-dependent deoxyribonuclease (subunit A))
   reaction: the enzyme is functional as a heterodimer of the addA and addB subunits, that it is a rapid and processive DNA helicase, and that it catalyses DNA unwinding using one single-stranded DNA motor of 3'5' polarity located in the addA subunit [PMID 21071401]; the addB subunit contains a second putative ATP-binding pocket, but this does not contribute to the observed helicase activity and may instead be involved in the recognition of recombination hotspot sequences [PMID 21071401]; ATP + H2O => ADP + H+ + phosphate (according to UniProt)
- addB (BSU_10620): DNA repair/ recombination
   product: ATP-dependent deoxyribonuclease (subunit B))
   reaction: the enzyme is functional as a heterodimer of the addA and addB subunits, that it is a rapid and processive DNA helicase, and that it catalyses DNA unwinding using one single-stranded DNA motor of 3'5' polarity located in the addA subunit [PMID 21071401]; the addB subunit contains a second putative ATP-binding pocket, but this does not contribute to the observed helicase activity and may instead be involved in the recognition of recombination hotspot sequences [PMID 21071401]; ATP + H2O => ADP + H+ + phosphate (according to UniProt)
   cofactors: Fe-S cluster [PMID 29292548]
- alkA (BSU_01800): adaptive response to alkylative DNA damage
   product: DNA-3-methyladenine glycosylase
   EC: 3.2.2.21
   reaction: Hydrolysis of alkylated DNA, releasing 3-methyladenine, 3-methylguanine, 7-methylguanine and 7-methyladenine (according to UniProt)
- bstG (BSU_05630): response to DNA damage
   product: bacillithiol S-transferase, nuclease inhibitor
- dinG (BSU_22400): mitigation of replication stress
   product: ATP-dependent DNA helicase and DNase
   reaction: binds to abasic and RNA base DNA lesions [PMID 37250769]; ATPase activity [PMID 41096947]; degrades ssDNA in 3'⟶5'direction [PMID 41096947]; removes genomic R-loops [PMID 41096947]
   localization: Cytoplasm (Homogeneous) [PMID 16479537]
- dprA (BSU_16110): DNA repair/ recombination
   product: recombination mediator protein
   reaction: binds ssDNA, promotes displacement of ssbA and ssbB from ssDNA [PMID 23779106]; provides recA access to ssDNA during chromosomal transformation (together with recO) [PMID 22373918]; recA-ATP in concert with dprA and ssbA catalyzes DNA strand exchange, with ssbB as an accessory factor [PMID 25138221]; the ssbA-dprA mediator loads recA onto any fragmented linear SPP1 ssDNA [PMID 31876108]; anneals ssbA- or ssbB-coated complementary strands of transfecting SPP1 phage DNA, yielding tailed SPP1 duplex intermediates [PMID 31876108]; dprA, recO or viral single strand annealing G35P protein, may catalyze the annealing of complete linear phage genomes with redundant regions at the ends of the molecule, alone or with the help of an exonuclease, to produce a circular unit-length duplex viral genome ready to initiate replication [PMID 31876108]
   localization: transiently localizes to the cell pole, and co-localizes with the DNA uptake machinery [PMID 17630974]
- ebfC (BSU_00200): control of chromosome folding
   product: nucleoid-associated protein
   reaction: binds ssDNA [PMID 41118573]
   localization: nucleoid (according to UniProt)
- fenA (BSU_22010): removal of RNA from Okazaki fragments
   product: 5′-3′ flap endonuclease
   reaction: removal of RNA from Okazaki fragments [PMID 37146086, 30670546]; magnesium-dependent exonuclease, shows highest binding affinity to 5′ overhangs in dsDNA [PMID 31251806]
   cofactors: Mg2+ [PMID 31251806]
   localization: recruited to replication forks after induction of DNA damage [PMID 31251806]; recruited to the replication forks [PMID 39195267]
- fin (BSU_00540): control of sporulation
   product: feedback inhibitor of sigF activity
   reaction: binding of Fin to the ß' subunit of RNA polymerase prevents binding of sigF, and thus sigF-dependent transcription [PMID 28598017]
   localization: localizes diffusely within the forespore compartment of sporangia at both early and late stages of sporulation, cytosolic protein [PMID 21037003]
- greA (BSU_27320): transcription elongation
   product: transcription elongation factor
   reaction: resolves stalled RNA polymerase at promoter or promoter-proximal regions; required for repair of DNA lesions during growth [PMID 32041798]; promotes error-prone DNA repair during stress to promote genetic diversity [PMID 32041798]
   localization: uniformly distributed throughout the nucleoid [PMID 16707701, 21515770]
- hlpB (BSU_10660): rescuing of addA-addB-mediated recombination intermediates
   product: HNH nuclease-like protein
   localization: evenly distributed throughout the cytosol in growing cells [PMID 22984257]; forms a single focus on the nucleoid upon induction of DNA damage [PMID 22984257]
- lexA (BSU_17850): regulation of DNA damage repair
   product: transcriptional repressor of the SOS regulon
   reaction: Represses uvrB, bstG, tagC, recA genes and itself by binding to the 14 bp palindromic sequence 5'-CGAACNNNNGTTCG-3'. In the presence of single-stranded DNA, recA interacts with lexA causing an autocatalytic cleavage which disrupts the DNA-binding part of lexA, leading to derepression of the SOS regulon and eventually DNA repair (according to UniProt); Hydrolysis of Ala-|-Gly bond in repressor LexA (according to UniProt)
- lrpC (BSU_04250): DNA repair/ recombination
   product: DNA-binding and -bending protein
- mfd (BSU_00550): promotes strand-specific DNA repair by displacing
   product: transcription-repair coupling factor
   EC: 3.6.4.-
   reaction: promotes strand-specific DNA repair by displacing RNA polymerase stalled at a nucleotide lesion and directing the (A)BC excinuclease to RNA damage site; is required for roadblock transcription repression by transcription factors with binding sites downstream of the promoter (as for ccpA [PMID 9535092] and codY [PMID 21699902]); required for the processing of genetic damage during sporulation [PMID 24118570]; required for repair of DNA lesions during growth [PMID 32041798]; promotes error-prone DNA repair during stress to promote genetic diversity [PMID 32041798]; couples transcription to nucleotide excision repair (NER) to eliminate DNA distorting lesions during sporulation [PMID 33510358]
   localization: cytoplasm (according to UniProt)
- mrfA (BSU_22220): repair of mitomycin C-induced DNA lesions
   product: 3′-to-5′ DNA helicase
   reaction: 3′-to-5′ DNA helicase [PMID 33300032]
   cofactors: Zn2+ [PMID 33300032]
- mrfB (BSU_22210): mitomycin C-specific DNA damage repair
   product: metal-dependent DNA exonuclease
   reaction: repair of mitomycin C-induced DNA adducts [PMID 38661211]
   cofactors: Mg2+ [PMID 30379365]
- mutT (BSU_04330): DNA repair, protection against oxidative stress
   product: antimutator protein
   reaction: 8-oxo-dGTP + H2O => 8-oxo-dGMP + diphosphate + H+ (according to UniProt)
   cofactors: Mn2+ [PMID 31740579]
- ogt (BSU_13540): DNA repair
   product: O6-methylguanine DNA alkyltransferase
   EC: 2.1.1.63
   reaction: 6-O-methyl-2'-deoxyguanosine in DNA + L-cysteinyl-[protein] => 2'-deoxyguanosine in DNA + S-methyl-L-cysteinyl-[protein] (according to UniProt); 4-O-methyl-thymidine in DNA + L-cysteinyl-[protein] => thymidine in DNA + S-methyl-L-cysteinyl-[protein] (according to UniProt)
- pcrA (BSU_06610): coupling of DNA replication, transcription, recombination and segregation
   product: ATP-dependent DNA helicase
   reaction: coupling of DNA replication, transcription, recombination and segregation [PMID 32793628]; PcrA anchors itself to the template duplex using the 2B subdomain and reels in the lagging strand, extruding a single-stranded loop [PMID 20723756]; dismantles recA filaments [PMID 20723756]; ATP + H2O => ADP + H+ + phosphate (according to UniProt); preferentially unwinds ssDNA in the 3′→ 5′ direction [PMID 33920686]; unwinds DNA-RNA hybrids [PMID 33920686]
   effectors: unwinding of the double-stranded ICEBs1 DNA is stimulated by HelP [PMID 23326247]; helicase activity is stimulated by interaction with RNA polymerase [PMID 24147116]
   essential: yes
- pnpA (BSU_16690): DNA repair, competence development, RNA degradation
   product: polynucleotide phosphorylase (PNPase)
   EC: 2.7.7.8
   reaction: 3'-5' exoribonuclease, RNase; PNPase degrades the trp mRNA from RNA-TRAP complex; degradation of the slrA mRNA from the 3' end, through the rho-dependent terminator [PMID 26857544]; involved in double-strand break (DSB) repair via homologous recombination (HR) or non-homologous end-joining (NHEJ) [PMID 21859751]; degrades ssDNA (3' - 5') (stimulated by recA, inhibited by ssbA) [PMID 21859751]; can polymerize ssDNA at a free 3' OH end, stimulated by recN [PMID 21859751]; phosphate + RNA(n+1) => ribonucleoside 5'-diphosphate + RNA(n) (according to UniProt)
   localization: cytoplasm (homogeneous) [PMID 27708634]
- polA (BSU_29090): DNA replication
   product: DNA polymerase I
   EC: 2.7.7.7
   reaction: has DNA polymerase and 5'-3' exonuclease activity, but no 3'-5' exonuclease activity [PMID 16045613]; maturation of Okazaki fragments (together with RNase HIII) [PMID 30670546]; 2'-deoxyribonucleoside 5'-triphosphate + DNA(n) => diphosphate + DNA(n+1) (according to UniProt)
   localization: recruited to replication forks after induction of DNA damage [PMID 31251806]; recruited to the replication forks [PMID 39195267]
- polX (BSU_28590): DNA repair
   product: DNA polymerase X
   EC: 2.7.7.7
   reaction: template-dependent DNA polymerase, fills single nucleotide gaps [PMID 18938175]; has intrinsic 3'-5' exonuclease activity for resecting unannealed 3'-termini in gapped DNA substrates [PMID 18776221]; has intrinsic apurinic/apyrimidinic (AP) endonuclease activity [PMID 20974932]; 2'-deoxyribonucleoside 5'-triphosphate + DNA(n) => diphosphate + DNA(n+1) (according to UniProt)
- polY1 (BSU_23870): generation of mutations in stationary phase
   product: translesion synthesis (TLS-) DNA polymerase Y1
   EC: 2.7.7.7
   reaction: 2'-deoxyribonucleoside 5'-triphosphate + DNA(n) => diphosphate + DNA(n+1) (according to UniProt); required for Cr(VI)-induced mutagenesis [PMID 30745368]
   localization: cytoplasm, moderately enriched near sites of replication during normal growth [PMID 39051562]
- polY2 (BSU_23710): UV-targeted mutagenesis
   product: translesion synthesis (TLS-) DNA polymerase Y2
   reaction: 2'-deoxyribonucleoside 5'-triphosphate + DNA(n) => diphosphate + DNA(n+1) (according to UniProt); required for Cr(VI)-induced mutagenesis [PMID 30745368]
- radA (BSU_00870): homologous recombination, control of c-di-AMP formation, co-ordination of responses to replicative stress and genetic recombination
   product: branch migration transferase, 6-O-methylguanine-DNA methyltransferase
   reaction: reduces the activity of disA [PMID 23760274]; binds ssDNA and Holliday junctions (preferentially over dsDNA) [PMID 30877841]; promotes recA-mediated DNA strand exchange [PMID 30877841]; ATPase and 5' => 3' DNA helicase activity [PMID 30877841]; unwinds forked DNA in the 5′→3′ direction [PMID 31350886]
   localization: cytoplasm (according to UniProt)
- radC (BSU_28040): DNA repair
   product: probable DNA repair protein
   modification: phosphorylated on Arg-59 [PMID 22517742]
   localization: cytoplasm (Homogeneous) [PMID 16479537]
- rarA (BSU_27530): control of the access of the replication machinery to a collapsed replication fork
   product: recA accessory protein, DNA-dependent ATPase
   reaction: inhibits priA-dependent initiation of DNA replication [PMID 29947798]; contributes to error-prone DNA repair, links re-initiation of DNA replication with repair-by-recombination by controlling the access of the replication machinery to a collapsed replication fork [PMID 30954900]; contributes to the assembly of RecA nucleoprotein filaments onto single-stranded DNA [PMID 32117122]
   effectors: ATPase is stimulated by ssDNAdsDNA junctions or dsDNA ends [PMID 29947798]; ssDNA-dependent ATPase is stimulated by ssbA bound to ssDNA [PMID 29947798]
- recA (BSU_16940): DNA repair/ recombination
   product: multifunctional protein involved in homologous recombination and DNA repair (lexA-autocleavage)
   reaction: RecA stimulates ssDNA phosphorylase activity of pnpA [PMID 21859751]; RecA-ATP in concert with dprA and ssbA catalyzes DNA strand exchange, with ssbB as an accessory factor [PMID 25138221]; RecA-dATP catalyzes strand exchange even in the absence of the accessory factors [PMID 25138221]; protects sporulating cells from DNA damage [PMID 26930481]; contributes to transfection with naked phage DNA [PMID 31876108]; recA polymerized on tailed SPP1 duplex intermediates invades a homologous region in another incomplete molecule, and in concert with recD2 helicase, reconstitutes a complete linear phage genome with redundant regions at the ends of the molecule [PMID 31876108]
   effectors: recO and dprA provide recA access to ssDNA during chromosomal transformation [PMID 22373918]; interaction with disA inhibits recA filament growth and recA-mediated DNA strand exchange [PMID 30916351]
   modification: phosphorylated on Arg-58 [PMID 22517742]; phosphorylated on Ser-2 [PMID 20509597] by yabT [PMID 23634894]
   localization: colocalizes to the replisome in response to endogenous and exogenous DNA damage and in response to damage-independent fork arrest (formation of DNA repair centers), repair center formation depends on recO and recR, and is facilitated by recF and ssbA [PMID 24891441]; Nucleoid (Mid-cell) [PMID 16479537]; localizes to one cell pole [PMID 21278288]; co-localizes with the DNA uptake machinery [PMID 17630974]; forms a transient, mobile focus associated with the chromosome during spore development [PMID 23634894]
- recD2 (BSU_27480): replication fork progression, control of recA activity
   product: 5'-3' DNA helicase
   EC: 3.6.4.12
   reaction: ATP + H2O => ADP + H+ + phosphate, the activity is ssDNA-dependent [PMID 40479711]; binds to unstructured ssDNA regions larger than 20 nucleotides [PMID 40479711]; translocates with high processivity on unstructured ssDNA [PMID 40479711]; recA polymerized on tailed SPP1 duplex intermediates invades a homologous region in another incomplete molecule, and in concert with recD2 helicase, reconstitutes a complete linear phage genome with redundant regions at the ends of the molecule [PMID 31876108]
- recF (BSU_00040): DNA repair/ recombination
   product: promoter of recA DNA repair center assembly
   reaction: increases the efficiency of recA DNA repair center assembly [PMID 24891441]
   localization: cytoplasm (according to Swiss-Prot)
- recG (BSU_15870): DNA repair and chromosomal segregation
   product: ATP-dependent DNA helicase, branch migration translocase
   reaction: binds and unwinds Holliday junction DNA [PMID 24770420]; ATP + H2O => ADP + H+ + phosphate (according to UniProt)
   effectors: recG-mediated fork reversal and fork restoration are limited by disA [PMID 34073022]
   localization: associated with the replisome [PMID 17853894]
- recJ (BSU_27620): replication fork maintenance
   product: single-strand DNA-specific exonuclease
   cofactors: Mn2+ [PMID 27058167]
   localization: associated with the replisome [PMID 21170359]; bound to replication forks, but also assembles at many sites on the nucleoid upon DNA damage induction [PMID 30401797]
- recN (BSU_24240): DNA repair and genetic recombination
   product: DNA integrity scanning protein
   reaction: RecN stimulates polymerizing activity of pnpA [PMID 21859751]
   localization: nucleoid (multiple) [PMID 16479537]; evenly distributed in growing cells [PMID 21859751]; upon DNA damage, recN forms a single focus per nucleoid [PMID 21859751], recruitment is affected by the presence of fumarase and depends on recA and addA-addB-mediated end resection [PMID 34339298, 29140245]
- recO (BSU_25280): DNA repair/ recombination
   product: mediator of recA binding to ssDNA
   reaction: provides recA access to ssDNA during chromosomal transformation (together with dprA) [PMID 22373918]; catalyzes annealing of ssbA or ssbA/ssbB coated ssDNAs to allow the formation of DNA duplexes with tails during plasmid transformation [PMID 22373918]; required for the formation of recA DNA repair centers (together with recR) [PMID 24891441]; anneals ssbA- or ssbB-coated complementary strands of transfecting SPP1 phage DNA, yielding tailed SPP1 duplex intermediates [PMID 31876108]; dprA, recO or viral single strand annealing G35P protein, may catalyze the annealing of complete linear phage genomes with redundant regions at the ends of the molecule, alone or with the help of an exonuclease, to produce a circular unit-length duplex viral genome ready to initiate replication [PMID 31876108]
   localization: cytoplasm (according to Swiss-Prot); localizes to the DNA entry pole during transformation [PMID 22373918]
- recQ (BSU_19220): replication fork maintenance
   product: ATP-dependent DNA helicase
   reaction: unwinds covalently closed ds DNA (in complex with SSB) [PMID 10360177]; RecQ controls Topo III (de)catenation activity [PMID 11497238, 10360177]; ATP + H2O => ADP + H+ + phosphate (according to UniProt)
   localization: associated with the replisome [PMID 17853894]
- recR (BSU_00210): DNA repair/ recombination
   product: formation of recA DNA repair centers
   reaction: required for the formation of recA DNA repair centers (together with recO) [PMID 24891441]
   localization: cytoplasm (homogeneous) [PMID 16479537]
- recS (BSU_23020): replication reactivation pathway
   product: ATP-dependent DNA helicase
   reaction: ATP + H2O => ADP + H+ + phosphate (according to UniProt)
   localization: cytoplasm (according to UniProt)
- recX (BSU_08520): DNA repair/ recombination
   product: recombination protein
   reaction: modulates the "length or packing" of a recA filament, thereby recX facilitates the initiation of recombination and increases recombination across species [PMID 23284295]; inhibits recA-catalyzed ATP hydrolysis [PMID 28911099]; inhibits stable recA nucleation and polymerization on ssDNA [PMID 28911099]; induces recA nucleoprotein filament depolymerization [PMID 28911099]; promotes a net recA disassembly from viral ssDNAs not homologous to the host genome [PMID 31876108]
   localization: forms foci on the nucleoid upon DNA damage [PMID 23284295]; forms foci at the cells poles and/ or the nucleoid upon induction of genetic competence [PMID 23284295]
- sbcC (BSU_10650): DNA inter-strand cross-link repair
   product: DNA exonuclease
   localization: Nucleoid (Mid-cell) [PMID 16479537]
- sbcD (BSU_10640): unknown
   product: exonuclease SbcD homolog
   localization: Cytoplasm (Homogeneous) [PMID 16479537]
- sbcE (BSU_09920): DNA double-strand break repair and competence
   product: SMC-like protein
   localization: Membrane-proximal (Spotty) [PMID 16479537]
- splA (BSU_13920): regulation of the splA-splB operon
   product: transcriptional regulator
- splB (BSU_13930): protection of spore DNA against photodamage
   product: spore photoproduct lyase
   reaction: repairs a special thymine dimer (5-thyminyl-5,6-dihydrothymine), which is commonly called spore photoproduct at the early germination phase; (5R)-5,6-dihydro-5-(thymidin-7-yl)thymidine in DNA => thymidine dimer in DNA (according to UniProt)
   cofactors: Fe-S cluster [PMID 29292548]; uses the [4Fe-4S] cluster to reduce SAM
- ssbA (BSU_40900): DNA replication, DNA repair/ recombination
   product: single-strand DNA-binding protein
   reaction: SsbA inhibits ssDNA phosphorylase activity of pnpA [PMID 21859751]; SsbA co-assembles onto ssbB-coated ssDNA [PMID 22373918]; important for recA DNA repair center assembly by recruiting recO and recR to the replisome [PMID 24891441]; recA-ATP in concert with dprA and ssbA catalyzes DNA strand exchange, with ssbB as an accessory factor [PMID 25138221]; inhibits stable recA nucleation and polymerization on ssDNA [PMID 28911099]; the ssbA-dprA mediator loads recA onto any fragmented linear SPP1 ssDNA[PMID 31876108]
   effectors: Phosphorylation of Ssb increases binding to single-stranded DNA in vitro almost 200-fold [PMID 16549871]
   modification: phosphorylated on Arg-76 [PMID 22517742]; phosphorylated on Tyr-82 by ptkA, dephosphorylated by ptpZ [PMID 16549871]
   localization: forms foci [PMID 21958350]; Nucleoid (Mid-cell) [PMID 16479537]
   essential: yes
- ssbB (BSU_36310): required for efficient genetic transformation
   product: single-strand DNA-binding protein
   reaction: binds and protects internalized foreign ssDNA [PMID 22373918]; RecA-ATP in concert with dprA and ssbA catalyzes DNA strand exchange, with ssbB as an accessory factor [PMID 25138221]
   effectors: phosphorylation strongly increases DNA-binding activity [PMID 16549871]
   modification: phosphorylated on Arg-55 [PMID 22517742]; phosphorylated on Tyr by ptkA, dephosphorylated by ptpZ [PMID 16549871]
   localization: localizes to cell poles in competent cells [PMID 16009133]; localizes to the DNA entry pole during transformation [PMID 22373918]; transiently localizes to the cell pole, and co-localizes with the DNA uptake machinery [PMID 17630974]
- ung (BSU_37970): DNA repair
   product: uracil-DNA glycosylase
   reaction: removes uracil preferentially from single-stranded DNA over double-stranded DNA, exhibiting higher preference for U:G than U:A mismatches [PMID 21542855]
   localization: cytoplasm (according to Swiss-Prot)
- uvrA (BSU_35160): DNA repair after UV damage
   product: excinuclease ABC (subunit A)
   localization: cytoplasm (according to Swiss-Prot)
- uvrB (BSU_35170): DNA repair after UV damage
   product: excinuclease ABC (subunit B)
   localization: cytoplasm (according to Swiss-Prot)
- uvrC (BSU_28490): DNA repair after UV damage
   product: excinuclease ABC (subunit C)
- uvrX (BSU_21500): DNA repair after UV damage
   product: UV-damage repair protein
- yolD (BSU_21510): unknown
- yqaJ (BSU_26290): unknown
- yqaK (BSU_26280): unknown
   product: recombination protein
- yqjX (BSU_23700): unknown
- ywjD (BSU_37200): protection of developing and dormant spores against UV DNA damage
   product: UV-damage-endonuclease
- dnaN (BSU_00020): DNA replication, DNA repair
   product: DNA polymerase  III (beta subunit), beta clamp
   EC: 2.7.7.7
   reaction: dnaN overexpression or release from the replisome decreases association of yabA with oriC, increases association of dnaA with oriC [PMID 21895792]; recruits mutS to the site of DNA replication (replisome) [PMID 23228104]; required for bacteriophage SPP1 replication [PMID 23268446]; inhibits oligomerization and helix formation of dnaA [PMID 23909787]
   localization: nucleoid (mid-cell spot) [PMID 9822387] [PMID 16479537]; forms large assemblies on DNA, called clamp zones [PMID 21419346]; forms foci [PMID 21958350]
   essential: yes
- mutL (BSU_17050): DNA repair
   product: DNA mismatch repair protein, sequence-unspecific endonuclease
   localization: forms foci at midcell position, the frequency of foci increases upon mismatch formation [PMID 21958350]
- mutS (BSU_17040): DNA repair
   product: mismatch recognition protein
   reaction: MutS recognizes mismatches in the DNA and recruits mutL to the site of mismatch recognition; assists DNA strand exchange by facilitating recA disassembly, and indirectly re-engagement with the homologous 5'-end of the linear duplex [PMID 30814990]; modulates bidirectional recA-mediated integration of divergent sequences [PMID 30814990]
   localization: forms foci at midcell position, the frequency of foci increases upon mismatch formation [PMID 21958350]; replication-active region of the DNA, via dnaN [PMID 23228104]; MutS dynamics are heterogeneous in cells, with one MutS population exploring the nucleoid rapidly, while another MutS population moves to and transiently dwells at the replisome region, even in the absence of appreciable mismatch formation [PMID 26575623]
- walJ (BSU_40370): coordination of cell division with DNA replication
   product: 5'-3' double-stranded DNA exonuclease
   EC: 3.-.-.-
   reaction: 5'-3' exonuclease activity at the 5' termini and at nicks of double-stranded DNA [PMID 23491602]; the enzymatic activity of WalJ directly or indirectly affects cell wall metabolism and is required for accurate coordination of cell division with DNA replication [PMID 21169496]
   cofactors: Mn(II) [PMID 23491602]
